Inhibition, Wnt pathway
Key event 1294, AOP-Wiki

Level of organisation: Cellular
Cell type: eukaryotic cell
Component: process signaling (GO:0023052), object Wnt signalosome (GO:1990909), action abnormal
Upstream events: Activation, FOXO
Downstream events: Defect of Embryogenesis

Part of:
- Activation of c-Jun N-terminal kinase (JNK) and Forkhead box O (FOXO) and reduction of WNT pathways leading to reproductive failure: Integrated multi-OMICS approach for AOP building (AOP 210, as key event)